Organism: Homo sapiens
Source: CollecTRI2
Regulator class: transcription cofactor
Content: signed links from curated resources and from text mining of abstracts (ExTRI2); counts in brackets are statements of an increase or a decrease

Activated targets (129):
- ADAM17 (ADAM metallopeptidase domain 17): ExTRI2; PMID 27634768
- AKT1 (AKT serine/threonine kinase 1): ExTRI2; PMID 29725418, 32937140
- AREG (amphiregulin): ExTRI2; PMID 23864650
- ATG5 (autophagy related 5): ExTRI2; PMID 37019147
- ATG7 (autophagy related 7): ExTRI2; PMID 37019147
- ATOH1 (atonal bHLH transcription factor 1): ExTRI2; PMID 34057742
- AXIN2 (axin 2): ExTRI2 (2 up, 0 down); PMID 35389764
- BBC3 (BCL2 binding component 3): ExTRI2; PMID 24763015
- BCL2L11 (BCL2 like 11): ExTRI2; PMID 20418696
- BCL3 (BCL3 transcription coactivator): ExTRI2; PMID 24189068
- BECN1 (beclin 1): ExTRI2; PMID 37019147
- BGLAP (bone gamma-carboxyglutamate protein): ExTRI2; PMID 23606745
- BIRC5 (baculoviral IAP repeat containing 5): ExTRI2; PMID 28475649
- BRCA1 (BRCA1 DNA repair associated): ExTRI2; PMID 10660629
- CCNA2 (cyclin A2): ExTRI2 (7 up, 2 down); PMID 7479977, 8756619, 11264255, 30684532, 11463860, 22359572, 8274447, 12444551
- CCNB1 (cyclin B1): ExTRI2 (4 up, 0 down); PMID 21455311, 9218875, 9137822, 31938097, 19505905
- CCNE1 (cyclin E1): ExTRI2; PMID 10380928, 19564413
- CCNE2 (cyclin E2): ExTRI2 (4 up, 0 down); PMID 19564413, 30684532, 30538135
- CD151 (CD151 molecule (Raph blood group)): ExTRI2; PMID 35144091
- CD1B (CD1b molecule): ExTRI2; PMID 11032757
- CD99 (CD99 molecule (Xg blood group)): ExTRI2; PMID 29403080
- CDC37 (cell division cycle 37, HSP90 cochaperone): ExTRI2; PMID 15289859
- CDC6 (cell division cycle 6): ExTRI2; PMID 23624920
- CDH1 (cadherin 1): ExTRI2 (2 up, 1 down); PMID 26561473, 24001804
- CDH2 (cadherin 2): ExTRI2; PMID 35042223
- CDK1 (cyclin dependent kinase 1): ExTRI2; PMID 10567581
- CDK2 (cyclin dependent kinase 2): ExTRI2 (16 up, 5 down); PMID 11726663, 28297760, 10600818, 9344597, 9671459, 15355984, 9925749, 19564413 and 8 more
- CDK4 (cyclin dependent kinase 4): ExTRI2 (26 up, 2 down); PMID 14710852, 35042223, 21455311, 26383521, 10623629, 9169494, 24947365, 16370310 and 22 more
- CDK6 (cyclin dependent kinase 6): ExTRI2 (6 up, 0 down); PMID 21455311, 17454300, 22915759, 15059606, 31590696, 33629301, 20086245
- CDKN1A (cyclin dependent kinase inhibitor 1A): ExTRI2 (19 up, 9 down); PMID 10474686, 20801098, 9191053, 37301510, 10906153, 23897809, 22073316, 28869970 and 19 more
- CDKN2A (cyclin dependent kinase inhibitor 2A): ExTRI2 (7 up, 4 down); PMID 23938323, 28090171, 23826727, 18536582, 11106567, 20887552, 23315417, 22011514 and 2 more
- CDT1 (chromatin licensing and DNA replication factor 1): ExTRI2; PMID 20951943
- CEBPB (CCAAT enhancer binding protein beta): ExTRI2; PMID 24912680
- CSF1R (colony stimulating factor 1 receptor): ExTRI2; PMID 8649388
- CSN2 (casein beta): ExTRI2; PMID 8780883
- CTNNB1 (catenin beta 1): ExTRI2 (6 up, 0 down); PMID 35389764, 21455311, 31337050, 24765191, 22701509
- CTSD (cathepsin D): ExTRI2 (2 up, 0 down); PMID 22996917
- CYP1A1 (cytochrome P450 family 1 subfamily A member 1): ExTRI2; PMID 9547351
- CYP4F3 (cytochrome P450 family 4 subfamily F member 3): ExTRI2; PMID 33060611
- DHFR (dihydrofolate reductase): ExTRI2 (3 up, 2 down); PMID 7970707, 16586549, 18544682, 23624920, 8797766
- DNMT1 (DNA methyltransferase 1): ExTRI2 (3 up, 0 down); PMID 17575144
- E2F1 (E2F transcription factor 1): ExTRI2 (11 up, 1 down); PMID 11260083, 16406622, 7478595, 18478976, 14604889, 12237874, 16496386, 9688185 and 5 more
- EGFR (epidermal growth factor receptor): ExTRI2; PMID 21946890, 9407965, 18580315
- EGR1 (early growth response 1): ExTRI2; PMID 8133028
- EGR2 (early growth response 2): ExTRI2; PMID 8133028
- EHMT2 (euchromatic histone lysine methyltransferase 2): ExTRI2; PMID 32416090
- EIF4EBP1 (eukaryotic translation initiation factor 4E binding protein 1): ExTRI2; PMID 16357142
- EPCAM (epithelial cell adhesion molecule): ExTRI2; PMID 28415588
- ESR1 (estrogen receptor 1): ExTRI2 (20 up, 3 down); PMID 16061635, 9039267, 20338923, 10318892, 9271411, 12444551, 15585645, 9832502 and 6 more
- FCER2 (Fc epsilon receptor II): ExTRI2; PMID 23470832
- FGF23 (fibroblast growth factor 23): ExTRI2; PMID 17855636
- FGFR1 (fibroblast growth factor receptor 1): ExTRI2 (3 up, 0 down); PMID 12543798, 18665077
- FMR1 (fragile X messenger ribonucleoprotein 1): ExTRI2; PMID 23640459
- FOS (Fos proto-oncogene, AP-1 transcription factor subunit): ExTRI2 (2 up, 0 down); PMID 37315719, 1765644, 17278226
- GAPDH (glyceraldehyde-3-phosphate dehydrogenase): ExTRI2; PMID 38152849
- GSK3B (glycogen synthase kinase 3 beta): ExTRI2 (2 up, 0 down); PMID 24765191, 22701509
- H19 (H19 imprinted maternally expressed transcript): ExTRI2; PMID 26513297
- HDAC1 (histone deacetylase 1): ExTRI2 (2 up, 0 down); PMID 15713663
- HMGA1 (high mobility group AT-hook 1): ExTRI2; PMID 29634420
- HOXA1 (homeobox A1): ExTRI2; PMID 26791264
- HSPA4 (heat shock protein family A (Hsp70) member 4): ExTRI2 (2 up, 0 down); PMID 9121772
- HSPB8 (heat shock protein family B (small) member 8): ExTRI2 (2 up, 0 down); PMID 24606123, 18006821
- IGF1R (insulin like growth factor 1 receptor): ExTRI2; PMID 15585484
- IKBKG (inhibitor of nuclear factor kappa B kinase regulatory subunit gamma): ExTRI2; PMID 10471535
- IL10 (interleukin 10): ExTRI2; PMID 1547817
- IL5 (interleukin 5): ExTRI2; PMID 2503390
- IL6 (interleukin 6): ExTRI2; PMID 1988162
- ITGB1 (integrin subunit beta 1): ExTRI2; PMID 26890246
- JCHAIN (joining chain of multimeric IgA and IgM): ExTRI2; PMID 9748293, 17015728
- KCNH2 (potassium voltage-gated channel subfamily H member 2): ExTRI2; PMID 8133028
- KRT20 (keratin 20): ExTRI2; PMID 19047784, 1684084
- KRT8 (keratin 8): ExTRI2; PMID 20406904
- LIMK2 (LIM domain kinase 2): ExTRI2; PMID 24561342, 26438559
- MAP1LC3A (microtubule associated protein 1 light chain 3 alpha): ExTRI2; PMID 37019147
- MAP3K5 (mitogen-activated protein kinase kinase kinase 5): ExTRI2; PMID 21187402
- MAPK1 (mitogen-activated protein kinase 1): ExTRI2; PMID 15120940, 35795002
- MEF2A (myocyte enhancer factor 2A): ExTRI2; PMID 9748293
- MIR184 (microRNA 184): ExTRI2; PMID 27470638
- MMP2 (matrix metallopeptidase 2): ExTRI2 (2 up, 0 down); PMID 19355812
- MMP9 (matrix metallopeptidase 9): ExTRI2 (2 up, 0 down); PMID 28356268, 23383271, 21681345
- MPP2 (MAGUK p55 scaffold protein 2): ExTRI2; PMID 16913845
- MSI1 (musashi RNA binding protein 1): SIGNOR (2 up, 0 down); PMID 20443831
- MTOR (mechanistic target of rapamycin kinase): ExTRI2; PMID 31467112
- MYC (MYC proto-oncogene, bHLH transcription factor): ExTRI2 (6 up, 2 down); PMID 8247550, 35389764, 26513297, 9001421, 8208548, 28885717, 9244353, 23390492 and 4 more
- NANOG (Nanog homeobox): ExTRI2 (2 up, 0 down); PMID 26890246, 29437706
- NFE2L2 (NFE2 like bZIP transcription factor 2): ExTRI2; PMID 33188020
- NGF (nerve growth factor): ExTRI2; PMID 29215736
- NOTCH1 (notch receptor 1): ExTRI2 (3 up, 0 down); PMID 20090754, 20443831
- NRAS (NRAS proto-oncogene, GTPase): ExTRI2; PMID 17278226
- OGFR (opioid growth factor receptor): ExTRI2; PMID 34116288
- PARP1 (poly(ADP-ribose) polymerase 1): ExTRI2; PMID 30410539
- PAX6 (paired box 6): ExTRI2; PMID 25261251
- PCNA (proliferating cell nuclear antigen): ExTRI2 (7 up, 1 down); PMID 7666202, 10392901, 9926920, 15845746, 21895533, 9169494, 20819634, 1833629 and 1 more
- PDIA6 (protein disulfide isomerase family A member 6): ExTRI2; PMID 22100494
- PGP (phosphoglycolate phosphatase): ExTRI2; PMID 30562739
- PIWIL2 (piwi like RNA-mediated gene silencing 2): ExTRI2; PMID 32219337
- PKN1 (protein kinase N1): ExTRI2; PMID 22893700, 28655771
- PLAGL2 (PLAG1 like zinc finger 2): ExTRI2; PMID 34331612
- PMAIP1 (phorbol-12-myristate-13-acetate-induced protein 1): ExTRI2 (2 up, 0 down); PMID 30180865, 24457957
- POU5F1 (POU class 5 homeobox 1): ExTRI2; PMID 26890246
- PRMT5 (protein arginine methyltransferase 5): ExTRI2; PMID 20951943
- PSAT1 (phosphoserine aminotransferase 1): ExTRI2; PMID 29216929
- PTH (parathyroid hormone): ExTRI2; PMID 7752472, 15775480
- RAC1 (Rac family small GTPase 1): ExTRI2 (5 up, 0 down); PMID 30957234, 19355812, 27857971, 32814766
- RAD51 (RAD51 recombinase): ExTRI2 (3 up, 0 down); PMID 37421206, 24830723, 26689991, 32418739
- RALA (RAS like proto-oncogene A): ExTRI2 (2 up, 0 down); PMID 30957234, 35897776
- RALB (RAS like proto-oncogene B): ExTRI2; PMID 35897776
- RB1 (RB transcriptional corepressor 1): ExTRI2 (7 up, 6 down); PMID 9374720, 23733133, 9214595, 8175885, 28869970, 16079186, 26700671, 8943359 and 12 more
- RBL1 (RB transcriptional corepressor like 1): ExTRI2; PMID 23624920, 12401786, 8756619
- RHOA (ras homolog family member A): ExTRI2 (2 up, 0 down); PMID 19355812
- RPS6KB1 (ribosomal protein S6 kinase B1): ExTRI2; PMID 16357142
- SEC63 (SEC63 protein translocation regulator): ExTRI2; PMID 22100494
- SEL1L (SEL1L adaptor subunit of SYVN1 ubiquitin ligase): ExTRI2; PMID 22100494
- SERPINE1 (serpin family E member 1): ExTRI2; PMID 10471535
- SKP2 (S-phase kinase associated protein 2): ExTRI2; PMID 16924241, 25739982
- SMAD4 (SMAD family member 4): ExTRI2 (3 up, 0 down); PMID 28415588
- SOX11 (SRY-box transcription factor 11): ExTRI2 (5 up, 1 down); PMID 30530749, 35865393, 20919851, 19880778
- SPP1 (secreted phosphoprotein 1): ExTRI2; PMID 29137220
- STAG3 (STAG3 cohesin complex component): ExTRI2; PMID 35941537
- STAT5A (signal transducer and activator of transcription 5A): ExTRI2; PMID 28104302, 10419681
- TACSTD2 (tumor associated calcium signal transducer 2): ExTRI2 (4 up, 0 down); PMID 27634768
- TFF1 (trefoil factor 1): ExTRI2; PMID 27634768
- TINCR (TINCR ubiquitin domain containing): ExTRI2; PMID 31388923
- TNFRSF4 (TNF receptor superfamily member 4): ExTRI2; PMID 29396470
- TP53 (tumor protein p53): ExTRI2 (4 up, 4 down); PMID 10637437, 34515323, 10070974, 12150453, 12589031, 9688185, 16343742, 30206211 and 2 more
- UCA1 (urothelial cancer associated 1): ExTRI2; PMID 28569779
- VEGFA (vascular endothelial growth factor A): ExTRI2 (5 up, 0 down); PMID 16899623, 22926658, 12014632
- VIM (vimentin): ExTRI2; PMID 23836980
- ZNF703 (zinc finger protein 703): ExTRI2; PMID 19330026

Repressed targets (84):
- PKLR (pyruvate kinase L/R): ExTRI2; PMID 28331449
- TYMP (thymidine phosphorylase): ExTRI2; PMID 16586549
- THBS1 (thrombospondin 1): ExTRI2 (0 up, 3 down); PMID 16705174, 17106256
- TNF (tumor necrosis factor): ExTRI2; PMID 17951252
- EP300 (EP300 lysine acetyltransferase): ExTRI2 (0 up, 3 down); PMID 15951563
- LIN9 (lin-9 DREAM MuvB core complex component): ExTRI2; PMID 16730350
- F2R (coagulation factor II thrombin receptor): ExTRI2; PMID 12048199
- CCND3 (cyclin D3): ExTRI2 (2 up, 2 down); PMID 22434780, 8274447, 9376597, 8247550, 35897737
- MYB (MYB proto-oncogene, transcription factor): ExTRI2 (1 up, 1 down); PMID 15687240, 1730880
- MIR15B (microRNA 15b): ExTRI2; PMID 33519190
- DKK1 (dickkopf Wnt signaling pathway inhibitor 1): ExTRI2; PMID 29721077
- ERRFI1 (ERBB receptor feedback inhibitor 1): ExTRI2; PMID 28506767
- MLXIPL (MLX interacting protein like): ExTRI2 (0 up, 3 down); PMID 28331449, 22751438, 22895168
- SLC10A1 (solute carrier family 10 member 1): ExTRI2 (0 up, 4 down); PMID 28915572, 31179847
- CRYAB (crystallin alpha B): ExTRI2; PMID 17081987
- GFAP (glial fibrillary acidic protein): ExTRI2 (1 up, 1 down); PMID 24302516, 29215736
- SMAD3 (SMAD family member 3): ExTRI2; PMID 20736297
- PRDM1 (PR/SET domain 1): ExTRI2 (1 up, 1 down); PMID 23284928
- LCT (lactase): ExTRI2 (0 up, 2 down); PMID 11309648
- MUC1 (mucin 1, cell surface associated): ExTRI2; PMID 19303206
- FAS (Fas cell surface death receptor): ExTRI2; PMID 12014632
- PPARG (peroxisome proliferator activated receptor gamma): ExTRI2 (0 up, 10 down); PMID 12917338, 15713663, 20097210, 28331449, 15486348, 28090171
- BAX (BCL2 associated X, apoptosis regulator): ExTRI2 (0 up, 2 down); PMID 31423199, 23792647
- BCL2 (BCL2 apoptosis regulator): ExTRI2 (5 up, 6 down); PMID 21912938, 31423199, 25502086, 28885717, 16374552, 16806009, 30663403, 25014217 and 2 more
- APC (APC regulator of Wnt signaling pathway): ExTRI2; PMID 18037152
- MIRLET7C (microRNA let-7c): ExTRI2; PMID 24751144
- SALL4 (spalt like transcription factor 4): ExTRI2; PMID 17383611
- MYBL2 (MYB proto-oncogene like 2): ExTRI2 (0 up, 2 down); PMID 10645009, 12404122, 23624920, 9840932, 10871850
- SCT (secretin): ExTRI2 (0 up, 2 down); PMID 11788592
- FASN (fatty acid synthase): ExTRI2 (0 up, 2 down); PMID 28331449
- CEBPA (CCAAT enhancer binding protein alpha): ExTRI2; PMID 20097210
- CASP3 (caspase 3): ExTRI2 (2 up, 3 down); PMID 20418696, 21912938, 31423199, 27338091, 30410539
- FBXO4 (F-box protein 4): ExTRI2; PMID 17081987
- NRF1 (nuclear respiratory factor 1): ExTRI2 (0 up, 3 down); PMID 16864783, 30010002
- STAT3 (signal transducer and activator of transcription 3): ExTRI2 (2 up, 10 down); PMID 11279133, 16954476, 12436061, 18245487, 23726368, 19341726, 31553107
- MKI67 (marker of proliferation Ki-67): ExTRI2 (1 up, 1 down); PMID 35897737, 17298980
- WEE1 (WEE1 G2 checkpoint kinase): ExTRI2; PMID 32907860
- HNF4A (hepatocyte nuclear factor 4 alpha): ExTRI2 (0 up, 4 down); PMID 22751438, 28331449
- MIR23A (microRNA 23a): ExTRI2; PMID 24931612
- INS (insulin): ExTRI2 (1 up, 2 down); PMID 18417529, 18194492
- RUNX3 (RUNX family transcription factor 3): ExTRI2 (0 up, 3 down); PMID 19351720, 20801098
- SNAI2 (snail family transcriptional repressor 2): ExTRI2; PMID 21955753
- AATF (apoptosis antagonizing transcription factor): ExTRI2; PMID 15551329
- DICER1 (dicer 1, ribonuclease III): ExTRI2 (4 up, 3 down); PMID 24287487, 31590696, 25702703, 28090171
- INSM1 (INSM transcriptional repressor 1): ExTRI2; PMID 16569215
- DUSP3 (dual specificity phosphatase 3): ExTRI2; PMID 17278098
- ALPI (alkaline phosphatase, intestinal): ExTRI2 (0 up, 2 down); PMID 11309648
- E2F4 (E2F transcription factor 4): ExTRI2 (1 up, 1 down); PMID 16944783, 18478976
- ROCK2 (Rho associated coiled-coil containing protein kinase 2): ExTRI2; PMID 16705174
- ACACA (acetyl-CoA carboxylase alpha): ExTRI2; PMID 28331449
- ABCB1 (ATP binding cassette subfamily B member 1): ExTRI2 (2 up, 2 down); PMID 23803204, 21912938, 24468132
- CDKN1B (cyclin dependent kinase inhibitor 1B): ExTRI2 (4 up, 5 down); PMID 24178620, 11134518, 16924241, 9214595, 11303780, 22073316, 8780883, 12436061 and 8 more
- POMC (proopiomelanocortin): ExTRI2; PMID 11383462
- CDC27 (cell division cycle 27): ExTRI2; PMID 20439707
- TGFBR2 (transforming growth factor beta receptor 2): ExTRI2 (0 up, 2 down); PMID 7972105
- RPS6KA6 (ribosomal protein S6 kinase A6): ExTRI2; PMID 22614021
- KRT4 (keratin 4): ExTRI2; PMID 10850422
- NUMB (NUMB endocytic adaptor protein): ExTRI2 (0 up, 2 down); PMID 20443831, 27634768
- TYR (tyrosinase): ExTRI2; PMID 10637437
- PTEN (phosphatase and tensin homolog): ExTRI2; PMID 27291152
- PPARA (peroxisome proliferator activated receptor alpha): ExTRI2 (0 up, 4 down); PMID 27351284
- GATA4 (GATA binding protein 4): ExTRI2 (1 up, 1 down); PMID 21447557
- KMT2D (lysine methyltransferase 2D): ExTRI2; PMID 25676421
- DCTN6 (dynactin subunit 6): ExTRI2 (4 up, 4 down); PMID 24178620, 16924241, 17438373, 28297760, 10506612, 18685613, 31371779, 10623573 and 1 more
- CKM (creatine kinase, M-type): ExTRI2; PMID 8995365
- PGR (progesterone receptor): ExTRI2 (3 up, 1 down); PMID 20404095, 10419681
- PRKAA1 (protein kinase AMP-activated catalytic subunit alpha 1): ExTRI2 (0 up, 2 down); PMID 28522753
- BMP4 (bone morphogenetic protein 4): ExTRI2 (0 up, 2 down); PMID 33649296
- E2F7 (E2F transcription factor 7): ExTRI2; PMID 32907860
- AR (androgen receptor): ExTRI2 (0 up, 10 down); PMID 11714699, 12941814, 20932825, 11328859, 23902736, 15539430, 10344732, 15558026 and 3 more
- ID1 (inhibitor of DNA binding 1): ExTRI2 (0 up, 2 down); PMID 21955753
- CCND2 (cyclin D2): ExTRI2 (2 up, 6 down); PMID 35042223, 19118010, 22214766, 26341922, 18685613, 19880778, 32224897
- CYCS (cytochrome c, somatic): ExTRI2; PMID 30663403
- PPARGC1A (PPARG coactivator 1 alpha): ExTRI2 (0 up, 2 down); PMID 24947365, 28331449, 26816597
- CD274 (CD274 molecule): ExTRI2; PMID 33557163
- TAF1 (TATA-box binding protein associated factor 1): ExTRI2; PMID 11126356
- CDK5 (cyclin dependent kinase 5): ExTRI2; PMID 22833568
- ERBB2 (erb-b2 receptor tyrosine kinase 2): ExTRI2; PMID 19142864, 25765113
- NEUROD1 (neuronal differentiation 1): ExTRI2 (0 up, 4 down); PMID 11788592, 16569215
- RUNX2 (RUNX family transcription factor 2): ExTRI2 (0 up, 5 down); PMID 19351720, 27453008, 16613857
- KRT10 (keratin 10): ExTRI2 (1 up, 1 down); PMID 19021145, 26890246
- KLK3 (kallikrein related peptidase 3): ExTRI2 (0 up, 2 down); PMID 21212260, 12941814, 23354566
- TYMS (thymidylate synthetase): ExTRI2 (1 up, 1 down); PMID 16586549, 27798882
- SIRT1 (sirtuin 1): ExTRI2; PMID 33621399

Targets with no sign in the literature, given a positive sign by the database's default rules (40):
- APOBEC3B (apolipoprotein B mRNA editing enzyme catalytic subunit 3B): ExTRI2; PMID 31217276
- ATP6V0A4 (ATPase H+ transporting V0 subunit a4): ExTRI2; PMID 37684532
- CASC15 (cancer susceptibility 15): ExTRI2; PMID 35216636
- CIPC (CLOCK interacting pacemaker): ExTRI2; PMID 1672745
- CKS1BP7 (CDC28 protein kinase regulatory subunit 1B pseudogene 7): ExTRI2; PMID 16924241
- COL22A1 (collagen type XXII alpha 1 chain): ExTRI2; PMID 36196630
- DUSP4 (dual specificity phosphatase 4): ExTRI2; PMID 26017892
- DYRK1A (dual specificity tyrosine phosphorylation regulated kinase 1A): ExTRI2; PMID 22293606
- EFEMP1 (EGF-like fibulin extracellular matrix protein 1): ExTRI2; PMID 28380465
- EPHB3 (EPH receptor B3): ExTRI2; PMID 23864650
- ERBB3 (erb-b2 receptor tyrosine kinase 3): ExTRI2; PMID 23864650
- FGF3 (fibroblast growth factor 3): ExTRI2; PMID 7887426
- FZR1 (fizzy and cell division cycle 20 related 1): ExTRI2; PMID 28174173
- GSPT1 (G1 to S phase transition 1): ExTRI2; PMID 33819920
- HK2 (hexokinase 2): ExTRI2; PMID 32709889
- IGHD (immunoglobulin heavy constant delta): ExTRI2; PMID 14514791, 8548734, 26873538
- JUN (Jun proto-oncogene, AP-1 transcription factor subunit): ExTRI2; PMID 37315719
- KDM2B (lysine demethylase 2B): ExTRI2; PMID 29386904
- KRTAP5-9 (keratin associated protein 5-9): ExTRI2; PMID 1461654
- LPL (lipoprotein lipase): ExTRI2; PMID 15713663
- MINK1 (misshapen like kinase 1): ExTRI2; PMID 23652921
- MIR101-1 (microRNA 101-1): ExTRI2; PMID 22035408
- MIR124-3 (microRNA 124-3): ExTRI2; PMID 34767727
- MIR16-1 (microRNA 16-1): ExTRI2; PMID 18483394
- MYEOV (myeloma overexpressed): ExTRI2; PMID 12448002
- NFE2 (nuclear factor, erythroid 2): ExTRI2; PMID 8136159
- NR3C1 (nuclear receptor subfamily 3 group C member 1): ExTRI2; PMID 27401254, 22427805, 18194492, 30480407, 25358426, 21738001, 36463751, 25879559 and 1 more
- PLTP (phospholipid transfer protein): ExTRI2; PMID 27260126
- PNKP (polynucleotide kinase 3'-phosphatase): ExTRI2; PMID 26695908
- PPFIA1 (PPFI scaffold protein A1): ExTRI2; PMID 14612982
- PRKDC (protein kinase, DNA-activated, catalytic subunit): ExTRI2; PMID 26689991
- PTPA (protein phosphatase 2 phosphatase activator): ExTRI2; PMID 23652921
- PXN (paxillin): ExTRI2; PMID 27181366
- RYK (receptor like tyrosine kinase): ExTRI2; PMID 23864650
- SLC34A1 (solute carrier family 34 member 1): ExTRI2; PMID 23344572
- SPRED1 (sprouty related EVH1 domain containing 1): ExTRI2; PMID 26017892
- TGFBR1 (transforming growth factor beta receptor 1): ExTRI2; PMID 10471535
- UBD (ubiquitin like modifier D): ExTRI2; PMID 36905264
- USP2 (ubiquitin specific peptidase 2): ExTRI2; PMID 35476303
- YWHAE (tyrosine 3-monooxygenase/tryptophan 5-monooxygenase activation protein epsilon): ExTRI2; PMID 22982899

Regulator: CCND1 (cyclin D1)
